The Streptococcal Pore-forming CAMP Factor (CAMP-F) Family (TC 1.C.70)

Transporter Classification Database family. Class 1: Channels/Pores; subclass 1.C: Pore-Forming Toxins (Proteins and Peptides).

Streptococcus pyogenes, S. agalastiae, S. uberis and S. canis contain related pore-forming toxins called CAMP factors. They are of variable sizes between about 255 and 700 aas and have a single N-terminal TMS. The S. pyogenes and S. agalactiae homologues are 60% identical. CAMP factors are hemolytic and form discrete transmembrane oligomeric pores with diameters of about 1.6 nm. Electron microscopy revealed circular membrane lesions of heterogeneous sizes, up to 12-15 nm in diameter (Lang and Palmer, 2003). The toxin allows the passive diffusion of small molecules across the membrane. Toxic activity depends on the presence of sphingomyelin (50%, 20% and 19% in sheep, human and rabbit red blood cells, respectively). The structure of this toxin has been determined, revealing a structural fold composed of 5 + 3-helix bundles. The N-terminal 5-helix bundle is responsible for membrane permeabilization, whereas the C-terminal 3-helix bundle is likely responsible for host receptor binding. The C-terminal domain inhibited the activity of both full-length toxin and its N-terminal domain. The linker region is highly conserved and has a conserved DLXXXDXAT sequence motif. This linker region interacted with both terminal CAMP factor domains, and mutagenesis disclosed that the conserved sequence motif is required for CAMP factor's co-hemolytic activity (Jin et al. 2018).